Organism: Homo sapiens
Type: enzyme
EC: 3.6.4.10
Location: Cytoplasm; Melanosome
General function: Involved in ATP binding
Specific function: Molecular chaperone. Has ATPase activity
Domains: HATPase_c (PF02518), HSP90 (PF00183)

## Pathways
Prednisolone Action Pathway (SMP00441); Prednisolone Metabolism Pathway (SMP00632)

## Associated metabolites
Rifabutin (PMID 10701840, 10759403, 10919672, 11306472, 11358819); Nedocromil (PMID 12803546, 17980980); Lipopolysaccharide; TGF-beta

## Gene Ontology
Function: binding; unfolded protein binding; nucleoside binding; purine nucleoside binding; adenyl nucleotide binding; adenyl ribonucleotide binding; atp binding; protein binding
Process: protein folding; metabolic process; cellular protein metabolic process; macromolecule metabolic process; protein metabolic process; response to stress; response to stimulus

## References
PMID 14702039, PMID 15489334, PMID 19608861, PMID 18669648, PMID 19690332, PMID 18691976, PMID 17081983, PMID 18088087, PMID 19413330, PMID 17081065, PMID 10508479, PMID 17287340, PMID 12508121, PMID 18318008, PMID 15822905, PMID 19367720, PMID 2507541, PMID 16807684, PMID 17028174, PMID 11583998, PMID 11274138, PMID 12853476, PMID 2780322, PMID 1368637, PMID 2527334, PMID 16269234, PMID 2469626, PMID 2591742, PMID 2492519, PMID 7588731, PMID 9660753, PMID 12604615, PMID 15235609, PMID 9108479, PMID 9817749

Protein: Heat shock protein HSP 90-alpha (gene HSP90AA1, UniProt P07900, HMDBP02801, locus 14q32.33); also called HSP 86, HSP86, Heat shock 86 kDa, Renal carcinoma antigen NY-REN-38